# CBK1 regulon (part 1 of 2)

Organism: Candida albicans SC5314
Source: YEASTRACT+
Targets: 3859 genes: 0 with DNA binding evidence, 3859 with expression evidence, 0 with both
Sign: positive means that the factor raises the gene's expression

Microarray analysis - WT vs TF Deletion (indirect evidence; PMID 22359502). Strain DAY185. Condition: Grown from overnight YPD cultures and inoculated into 50 ml Spider medium at OD 0.2 for 8 hours at 37°C with 220-rpm agitation. Transcription factor gene deletion. Genes positively regulated (91):
ACE2, ADH1, ADH5, ALS1, ALS3, ASH1, C1_05160C_A, C1_08350C_A, C1_08610C_A, C1_11270W_A, C1_11320C_A, C1_11850W_A, CWP419, C2_00750W_A, C2_00940W_A, ZRT3, C2_07630C_A, C3_00170C_A, C3_01540W_A, C3_06860C_A, C6_03370W_A, C7_01510W_A, CAT1, CDR1, CHT2,
CHT3, CPH2, CRZ2, CR_08260C_A, CSA1, CSR1, DAK2, ECE1, ECM33, EFG1, ENG1, ERG1, ERG3, ERG6, FDH1, FGR41, GCA2, GLK1, HGT6, HSP104, HSP70, HSP90, HWP1, HYR1, IFE2,
IFF4, IHD1, KIP4, PFK1, PFK2, PGA14, PGA16, PGA34, PGA37, PGA4, PGA48, PGA56, PHO89, PIL1, PIR1, PLB3, PRA1, RBR1, RBT1, RFG1, RHD3, RNR22, SAP4, SAP6, SAP9,
SCW11, SOD5, SOD6, STF2, SUN41, TPK2, TYE7, UCF1, UME6, UPC2, XYL2, YAK1, YHB1, ZRT101, ZRT2, ZSF1

Microarray analysis - WT vs TF Deletion (indirect evidence; PMID 22359502). Strain DAY185. Condition: Grown from overnight YPD cultures and inoculated into 50 ml Spider medium at OD 0.2 for 8 hours at 37°C with 220-rpm agitation. Transcription factor gene deletion. Genes negatively regulated (87):
AGP2, ALS2, ALS4, ARG81, ARO9, BCR1, C1_12910W_A, C2_08990C_A, C4_00680W_A, C4_00860C_A, C4_01710C_A, C4_03130W_A, C4_04250W_A, C4_07150W_A, C5_00040C_A, C6_00080C_A, C6_02200C_A, C6_04420W_A, CAS5, CBK1, CHS1, CHT1, CRH11, GPI15, CR_01440C_A,
CR_10310W_A, CSH1, CZF1, DCW1, DDR48, DFG5, ECM331, ENA2, ENA21, EXG2, FBP1, FGR6-4, FLO8, GCN4, GIN4, GPD1, GPI19, GPI8, GSC1, HGT12, HOG1, IRE1, KGD1, MDR1, MET10,
MKC1, PGA1, PGA13, PGA23, PGA27, PGA33, PGA41, PGA43, PGA5, PGA52, PGA53, PGA54, PGA57, PGA58, PGA6, PGA62, PGA63, PHR1, PHR2, PMT1, PMT4, RBD1, RBR2, RCT1, RLM1,
SAP10, SMF3, SNF5, SSK2, SSR1, TPO3, TRR1, TUP1, UGP1, UTR2, VPS17, ZCF28

RNA-seq analysis - WT vs TF Deletion (indirect evidence; PMID 32817109). Strain SC5314. Condition: Grown in YPD until exponential phase at 30 ºC. Transcription factor gene deletion. Genes positively regulated (1898):
AAF1, AAH1, ABG1, ABP2, ACB1, ACC1, ACE2, ACP12, ACS1, ADAEC, ADE8, AFT2, AGE2, AHA1, AHR1, AKL1, ALG7, ALO1, ALR1, ALS1, ALS5, ALS6, ALS7, AMN1, AMO1,
ANP1, APE3, APM4, APR1, APT1, ARA1, ARC1, ARE2, ARG1, ARG11, ARG3, ARG5,6, ARG8, ARH2, ARO2, ARO3, ARP3, ASE1, ASF1, ASH1, ASN1, ASR3, ATP14, ATP18, ATP4,
ATX1, AVT1, AVT7, BAT21, BCY1, BDF1, BEM2, BIO32, BLM3, BMS1, BMT1, BMT5, BMT8, BRE1, BRG1, BUB2, BUD14, BUD2, BUD21, BUD22, BUD23, BUR2, C1_01180C_A, C1_03790C_A, CIS308,
C1_04280C_A, C1_05230W_A, C1_05630C_A, C1_05890W_A, C1_05900W_A, C1_05920W_A, C1_05950C_A, C1_06490C_A, C1_06980C_A, C1_07480C_A, C1_07790C_A, C1_07940W_A, C1_07950C_A, C1_08240C_A, C1_09500W_A, C1_09560C_A, C1_10130W_A, C1_10360C_A, C1_10970W_A, C1_10980W_A, C1_11000C_A, C1_11780W_A, CWP419, C1_12470W_A, C1_12910W_A,
C1_13100W_A, CGA1, C1_13370W_A, C1_13500C_A, C1_13820C_A, C2_00060C_A, C2_00090W_A, C2_00110W_A, HMA1, C2_00190C_A, PRP18, C2_00220C_A, C2_00230W_A, C2_00270C_A, C2_00280C_A, C2_00290W_A, C2_00310W_A, C2_00320W_A, C2_00350W_A, C2_00360C_A, C2_00390C_A, C2_00400C_A, C2_00410C_A, C2_00420W_A, C2_00490W_A,
C2_00540W_A, C2_00550W_A, RSC58, C2_00590W_A, C2_00600C_A, C2_00620C_A, C2_00630C_A, C2_00640W_A, C2_00650W_A, C2_00690W_A, C2_00700W_A, C2_00730C_A, C2_00740C_A, C2_00750W_A, C2_00790C_A, C2_00810C_A, C2_00820W_A, RSC4, C2_00840W_A, C2_00860C_A, C2_00870W_A, C2_00880W_A, C2_00920W_A, C2_00940W_A, C2_01030W_A,
C2_01050W_A, C2_01060C_A, C2_01070W_A, C2_01160W_A, VPS54, C2_01190C_A, C2_01220W_A, C2_01230W_A, C2_01240C_A, C2_01250W_A, C2_01260W_A, C2_01310W_A, RPN9, C2_01340W_A, NRI1, ENT2, C2_01420C_A, C2_01440C_A, C2_01490C_A, C2_01500W_A, C2_01510C_A, C2_01530C_A, C2_01540W_A, C2_01570W_A, C2_01650W_A,
C2_01660C_A, C2_01680C_A, C2_01690W_A, C2_01720C_A, C2_01730W_A, C2_01740C_A, C2_01750C_A, C2_01760C_A, C2_01800W_A, C2_01820C_A, C2_01860C_A, C2_01870C_A, C2_01900C_A, C2_01910W_A, C2_01920C_A, C2_01960C_A, C2_02000W_A, C2_02020W_A, C2_02040W_A, C2_02050C_A, C2_02080W_A, C2_02090W_A, C2_02110C_A, C2_02120W_A, C2_02130C_A,
C2_02150C_A, C2_02170W_A, ZRT3, C2_02190C_A, ZRC1, C2_02230C_A, C2_02260W_A, C2_02270C_A, C2_02280W_A, C2_02290C_A, C2_02300W_A, C2_02310W_A, C2_02330W_A, C2_02360C_A, C2_02390W_A, C2_02410W_A, C2_02420C_A, VAM6, C2_02490C_A, C2_02500W_A, C2_02520W_A, C2_02530W_A, C2_02540W_A, C2_02550C_A, C2_02570W_A,
SDH8, C2_02630W_A, BNA32, C2_02650C_A, C2_02660W_A, C2_02670C_A, C2_02700C_A, C2_02710C_A, C2_02720W_A, ECS3, C2_02750C_A, MUD2, C2_02800W_A, C2_02820C_A, C2_02840C_A, C2_02870W_A, ERI1, C2_02920W_A, C2_02930C_A, BNA31, C2_02960C_A, C2_03000C_A, C2_03020C_A, C2_03110W_A, C2_03130W_A,
C2_03140C_A, C2_03150C_A, C2_03170W_A, C2_03210W_A, C2_03260W_A, C2_03340W_A, C2_03360W_A, C2_03410W_A, C2_03420C_A, C2_03450W_A, C2_03460C_A, C2_03490C_A, C2_03500W_A, C2_03530W_A, C2_03550C_A, C2_03560C_A, C2_03570C_A, C2_03760C_A, C2_03780C_A, C2_03800C_A, C2_03830W_A, SMX2, C2_03890W_A, C2_03900C_A, C2_03910C_A,
SNF6, C2_03950W_A, C2_04000C_A, C2_04070C_A, C2_04080W_A, C2_04100W_A, C2_04110W_A, C2_04120C_A, C2_04130W_A, C2_04160W_A, C2_04170C_A, C2_04180C_A, RIM111, C2_04300C_A, C2_04320W_A, C2_04330C_A, C2_04340C_A, CWR1, TIF33, C2_04380C_A, CIS303, C2_04400W_A, C2_04410W_A, C2_04440W_A, C2_04450W_A,
C2_04490W_A, C2_04500W_A, C2_04520C_A, C2_04570W_A, C2_04620W_A, C2_04670W_A, C2_04700C_A, C2_04730W_A, C2_04740C_A, C2_04750W_A, C2_04770W_A, C2_04780W_A, C2_04790C_A, C2_04820W_A, C2_04830W_A, C2_04850C_A, C2_04870C_A, C2_04960C_A, C2_04990W_A, C2_05020W_A, C2_05040C_A, C2_05050C_A, C2_05080C_A, C2_05130W_A, C2_05160C_A,
C2_05170W_A, C2_05220C_A, C2_05270W_A, C2_05290C_A, C2_05300C_A, C2_05330C_A, C2_05350C_A, C2_05380W_A, C2_05400W_A, C2_05410W_A, C2_05420C_A, C2_05480C_A, C2_05490W_A, C2_05510C_A, C2_05520W_A, C2_05530C_A, SNP1, ECS2, C2_05560W_A, C2_05580W_A, C2_05590C_A, C2_05600W_A, C2_05670C_A, C2_05710C_A, OSH4,
C2_05750W_A, C2_05760C_A, C2_05770W_A, C2_05800C_A, C2_05810W_A, C2_05820W_A, C2_05830C_A, C2_05840W_A, C2_05850C_A, C2_05860C_A, C2_05870W_A, C2_05880W_A, C2_05900W_A, C2_05910W_A, C2_05960C_A, C2_05980C_A, C2_06030W_A, C2_06040C_A, C2_06080C_A, C2_06090W_A, PPX1, C2_06120C_A, C2_06140C_A, C2_06160W_A, C2_06200C_A,
C2_06230W_A, C2_06260W_A, C2_06270W_A, C2_06280C_A, YHC1, C2_06320W_A, C2_06400C_A, C2_06410W_A, C2_06430C_A, C2_06440C_A, C2_06480W_A, C2_06490W_A, C2_06510W_A, C2_06520C_A, C2_06530W_A, CIS302, C2_06560W_A, C2_06570C_A, SKY2, C2_06610C_A, C2_06620W_A, C2_06630C_A, C2_06650C_A, C2_06660W_A, C2_06710W_A,
C2_06740W_A, C2_06750C_A, C2_06760C_A, C2_06770W_A, C2_06780C_A, C2_06790W_A, C2_06800C_A, C2_06850W_A, C2_06890C_A, C2_06920C_A, C2_06930C_A, C2_06950C_A, C2_06990W_A, C2_07000W_A, C2_07010W_A, C2_07020C_A, C2_07030C_A, C2_07040W_A, HSH49, ZTA1, C2_07080C_A, SNF12, C2_07110C_A, C2_07140W_A, C2_07180W_A,
C2_07190C_A, C2_07200W_A, C2_07220W_A, C2_07240C_A, C2_07250C_A, C2_07270W_A, C2_07280W_A, C2_07290W_A, C2_07360W_A, C2_07370W_A, C2_07390C_A, C2_07410W_A, C2_07420W_A, C2_07430C_A, C2_07440C_A, C2_07510W_A, NAM8, C2_07530C_A, C2_07540W_A, C2_07550W_A, C2_07610C_A, C2_07620W_A, C2_07640W_A, C2_07650C_A, C2_07680W_A,
C2_07690W_A, C2_07700C_A, C2_07720C_A, C2_07740W_A, C2_07760W_A, C2_07790C_A, C2_07800W_A, C2_07810W_A, C2_07840W_A, C2_07860W_A, C2_07870C_A, C2_07910C_A, C2_07920W_A, C2_07980W_A, C2_08020C_A, C2_08030W_A, C2_08060W_A, C2_08150W_A, C2_08160C_A, C2_08180C_A, C2_08200W_A, YCK22, C2_08320C_A, C2_08380C_A, C2_08420W_A,
C2_08450W_A, C2_08460C_A, C2_08510W_A, C2_08530C_A, C2_08540C_A, C2_08620W_A, C2_08630C_A, C2_08650W_A, C2_08660C_A, C2_08690C_A, C2_08700C_A, C2_08720W_A, C2_08740W_A, C2_08750W_A, C2_08770C_A, C2_08830W_A, C2_08840W_A, C2_08850C_A, FPK1, C2_08900W_A, C2_08910C_A, C2_08920W_A, RPN12, C2_08950W_A, C2_08960C_A,
C2_08990C_A, C2_09030W_A, C2_09040W_A, C2_09050C_A, C2_09070C_A, C2_09100C_A, C2_09110C_A, C2_09160W_A, C2_09180W_A, C2_09240C_A, C2_09250W_A, C2_09290W_A, C2_09310C_A, C2_09340W_A, PPR11, C2_09420W_A, RHA1, C2_09480W_A, C2_09500W_A, C2_09510C_A, C2_09550C_A, C2_09560C_A, C2_09570C_A, C2_09590C_A, C2_09600C_A,
C2_09610W_A, C2_09620W_A, C2_09630C_A, C2_09650W_A, C2_09660W_A, C2_09670C_A, C2_09680W_A, C2_09690C_A, C2_09710C_A, C2_09760W_A, C2_09780C_A, COE1, C2_09810C_A, C2_09820W_A, C2_09830C_A, C2_09850C_A, C2_09870W_A, C2_09910C_A, C2_09920W_A, C2_09930W_A, C2_09970C_A, C2_09980W_A, C2_10000C_A, C2_10010C_A, C2_10020C_A,
C2_10050W_A, C2_10060C_A, C2_10070W_A, PPR7, C2_10120W_A, C2_10130W_A, UBP8, C2_10160W_A, C2_10170C_A, C2_10200W_A, MET32, C2_10300C_A, C2_10320C_A, C2_10330C_A, C2_10460C_A, C2_10470C_A, MIG2, C2_10600W_A, C2_10630W_A, C2_10670W_A, C2_10680W_A, C2_10700C_A, C2_10720C_A, C2_10730W_A, C2_10740C_A,
ORC2, C2_10790C_A, C2_10800W_A, C2_10810W_A, C2_10820C_A, C2_10830W_A, C2_10850C_A, C2_10860C_A, C3_00170C_A, C3_00340W_A, C3_00570C_A, C3_00640W_A, C3_00660W_A, C3_00730W_A, C3_00830C_A, C3_00910W_A, C3_00950C_A, C3_00990C_A, C3_01020W_A, C3_01050C_A, C3_01070C_A, C3_01100W_A, C3_01150C_A, C3_01180C_A, C3_01190C_A,
C3_01260C_A, C3_01280W_A, C3_01430W_A, C3_01520C_A, C3_01560W_A, C3_01780C_A, PAL1, PMP3, C3_01950C_A, C3_02020W_A, C3_02040C_A, C3_02070C_A, PSP2, C3_02180C_A, C3_02210C_A, C3_02250C_A, C3_02350W_A, C3_02390W_A, PET111, STH1, C3_02620C_A, C3_02720W_A, C3_02840W_A, C3_02850C_A, C3_02870C_A,
C3_03070W_A, C3_03100C_A, C3_03110W_A, C3_03130C_A, DNF1, C3_03260W_A, C3_03270W_A, C3_03310C_A, C3_03340C_A, C3_03540W_A, C3_03570C_A, C3_03670W_A, C3_03840C_A, QCR6, C3_04100W_A, C3_04120C_A, C3_04170W_A, C3_04350C_A, C3_04360W_A, C3_04370C_A, SNU13, C3_04440C_A, C3_04810C_A, C3_04840C_A, C3_04870W_A,
C3_05020W_A, C3_05120C_A, C3_05160C_A, C3_05280C_A, C3_05290C_A, C3_05320W_A, C3_05330C_A, C3_05430W_A, C3_05510W_A, C3_05680W_A, C3_05760W_A, C3_05790C_A, C3_05800W_A, C3_05840W_A, C3_05860C_A, C3_05880C_A, C3_05900W_A, C3_05940C_A, C3_05950W_A, C3_05990C_A, C3_06160C_A, C3_06240C_A, C3_06280W_A, C3_06370C_A, C3_06390W_A,
C3_06400C_A, C3_06410C_A, C3_06420C_A, C3_06440W_A, C3_06630W_A, C3_06660C_A, C3_06700C_A, C3_06740W_A, C3_06750W_A, C3_06760W_A, C3_06800C_A, C3_06830C_A, C3_06970W_A, C3_07110W_A, C3_07130W_A, C3_07280C_A, C3_07290W_A, C3_07390C_A, C3_07400W_A, C3_07420W_A, C3_07430W_A, PRP19, C3_07600W_A, HIR3, C3_07690C_A,
C3_07700W_A, C3_07800C_A, C4_01600C_A, C4_02770C_A, C4_03230C_A, C4_03760W_A, C4_05160C_A, C4_05250W_A, C4_06180C_A, C5_00030W_A, C5_00050W_A, C5_00120W_A, C5_00130C_A, C5_00150C_A, C5_00250C_A, C5_00260W_A, C5_00310C_A, C5_00320W_A, C5_00380W_A, C5_00400C_A, C5_00510W_A, C5_00620W_A, C5_00790C_A, C5_00820W_A, C5_00850C_A,
C5_00920W_A, C5_01030W_A, C5_01050C_A, C5_01070C_A, PPR4, C5_01220W_A, C5_01230C_A, C5_01300C_A, C5_01540W_A, C5_01550C_A, C5_01610W_A, C5_01710C_A, C5_01730W_A, C5_02010C_A, C5_02020C_A, C5_02060W_A, C5_02070C_A, C5_02130W_A, C5_02200W_A, C5_02280C_A, C5_02320C_A, C5_02330W_A, OPY1, C5_02400W_A, C5_02580W_A,
C5_02590C_A, C5_02620C_A, C5_02660C_A, C5_02730C_A, C5_02810W_A, C5_02820C_A, C5_02830W_A, C5_02850W_A, SPT8, C5_02980C_A, C5_02990W_A, C5_03000C_A, SNU66, C5_03030W_A, C5_03040W_A, C5_03100C_A, C5_03110C_A, C5_03150W_A, C5_03170C_A, C5_03260C_A, C5_03300C_A, C5_03410C_A, C5_03430W_A, C5_03440W_A, C5_03450W_A,
C5_03510C_A, C5_03630C_A, C5_03640W_A, C5_03650C_A, C5_03700C_A, C5_03770C_A, C5_03810C_A, C5_03850W_A, C5_03880C_A, C5_03920C_A, C5_03930C_A, C5_03960W_A, C5_03970W_A, C5_04290C_A, C5_04300C_A, C5_04310W_A, C5_04340W_A, C5_04350C_A, C5_04420W_A, C5_04530W_A, C5_04540C_A, SPT4, C5_04710W_A, C5_04840C_A, C5_04850W_A,
C5_04860C_A, C5_04900C_A, C5_04910W_A, C5_04920C_A, C5_04990W_A, C5_05060C_A, C5_05200C_A, C5_05340W_A, C6_00760W_A, C6_01360W_A, C6_01520W_A, PMP1, C6_01810W_A, C6_02160W_A, C6_02210W_A, C6_02330W_A, C6_02690C_A, C6_03090W_A, C6_04230W_A, C7_00010C_A, C7_00220W_A, C7_00270W_A, C7_00310C_A, C7_00330C_A, C7_00350C_A,
C7_00380W_A, C7_00810W_A, KEX1, C7_01000C_A, C7_01010W_A, C7_01030C_A, C7_01040C_A, C7_01160C_A, C7_01190W_A, C7_01400C_A, C7_01430C_A, C7_01440W_A, SPC72, C7_01690W_A, C7_01880C_A, C7_01930C_A, C7_01950W_A, C7_02010C_A, C7_02120C_A, C7_02140W_A, C7_02160W_A, C7_02340C_A, C7_02460C_A, LSM4, C7_02550C_A,
C7_02660C_A, EPT1, C7_02930C_A, C7_03270W_A, C7_03350C_A, C7_03400C_A, C7_03480W_A, SDD3, C7_03660C_A, C7_03800W_A, C7_03850W_A, C7_03970C_A, C7_03990C_A, C7_04060W_A, C7_04140C_A, C7_04160W_A, C7_04200C_A, CAK1, CAM1-1, CAP4, CBF1, CBK1, CCC1, CCT2, CCT5,
CCT7, CCW14, CDC15, CDC19, CDC21, CDC24, CDC34, CDC4, CDC45, CDC46, CDC47, CDC5, CDC53, CDC54, CDC55, CDC60, CDC7, CDH1, CEF3, CEK2, CET1, CHK1, CHO2, CHS1, CHS5,
CHS6, CHS8, CHT2, CHT3, CHT4, CIT1, CKA1, CKA2, CKB1, CKS1, CLB2, CLG1, CMK2, CNT, COG4, COQ5, COX13, COX17, COX4, COX6, COX7, COX8, COX9, CPA1, CPA2,
CPR3, CPR6, CRH12, CRK1, CRM1, CRZ1, CR_00430C_A, CR_00460C_A, CR_00470W_A, CR_00490W_A, CR_00570W_A, VHR1, CR_00710C_A, CR_00810W_A, CR_00820C_A, CR_00890C_A, CR_01020C_A, CR_01070W_A, CR_01370C_A, CR_01410C_A, CR_01550C_A, CR_01560W_A, CR_01570W_A, CR_01600C_A, PRP24,
CR_01710W_A, CR_01780W_A, CR_01810C_A, CR_01820W_A, CR_01950W_A, CR_02100C_A, FRK1, CR_02270C_A, CR_02320W_A, CR_02380C_A, CR_02470W_A, CR_02550C_A, CR_02660C_A, CR_02680W_A, CR_02700W_A, CR_02780W_A, CR_02880W_A, CR_02890C_A, CR_03080C_A, CR_03160W_A, CR_03190C_A, CR_03200C_A, CR_03230W_A, CR_03240C_A, CR_03250C_A,
VHT1, CR_03360W_A, CR_03540W_A, CR_03660C_A, CR_03670W_A, CR_03840C_A, CR_03930C_A, CR_04160C_A, CR_04170W_A, CR_04220C_A, CR_04230W_A, CR_04240C_A, CR_04300W_A, CR_04310C_A, CR_04450C_A, CR_04560C_A, CR_04600W_A, CR_04610C_A, CR_04650W_A, CR_04730W_A, CR_04750W_A, CR_04970C_A, CR_05130C_A, CR_05140W_A, CR_05150W_A,
CR_05200C_A, CR_05210W_A, CR_05350W_A, CR_05470C_A, CR_05550C_A, CR_05680C_A, CR_05770W_A, CR_05840W_A, VPS75, CR_05910W_A, CR_05970C_A, CR_05980W_A, CR_06100C_A, CR_06230W_A, CR_06330C_A, CR_06430W_A, CR_06450W_A, CR_06530W_A, CR_06680C_A, SPC97, CR_06820W_A, CR_06840W_A, CR_06850C_A, CR_06970C_A, CR_07020W_A,
CR_07030C_A, CR_07080W_A, CR_07230W_A, CR_07300W_A, CR_07310W_A, CR_07460C_A, CR_07470W_A, CR_07570W_A, FUN30, CR_07660C_A, CR_07680C_A, DBP6, CR_07760W_A, CR_07910C_A, CR_07940W_A, CR_08080W_A, CR_08140W_A, CR_08190W_A, CR_08200C_A, CR_08280W_A, CR_08420W_A, CR_08480C_A, CR_08500W_A, UBC9, CR_08580C_A,
CR_08590W_A, CR_08610W_A, CR_08640C_A, CR_08680C_A, CR_08980C_A, CR_09010C_A, CR_09110C_A, CR_09240C_A, CR_09310W_A, CR_09510C_A, CR_09580C_A, CR_09590W_A, CR_09640C_A, CR_09660W_A, CR_09740W_A, CR_09800C_A, CR_09930W_A, CR_09940W_A, CR_09990W_A, CR_10120C_A, CR_10280W_A, CR_10390W_A, CR_10410C_A, CR_10440W_A, CR_10460W_A,
CR_10470C_A, VPS3, CR_10750C_A, CR_10810C_A, SMD1, CSE4, CSM3, CSP1, CST20, CTF1, CTF8, CUP5, CWC22, CWT1, CYB5, CYC1, CYP1, CYP5, CYT1, DAD2, DAL1, DAL4, DAL81, DBF2, DBP2,
DBP5, DBP7, DBP8, DCK1, DCK2, DCW1, DED1, DED81, DFG10, DFG16, DFG5, DHH1, DIT1, DLD2, DNM1, DOT6, DPB2, DPB4, DPS1-1, DQD1, DRS1, DSE1, DUN1, DUS4, EAF3,
EAP1, EBP7, ECE1, ECM17, ECM18, ECM29, ECM3, ECM39, ECM42, EFH1, EFT2, EHT1, EIF4E, ELF1, ELP3, EMC9, EMP24, ENA21, ENG1, ENP1, ENP2, ENT3, ERB1, ERF1, ERG10,
ERG11, ERG13, ERG2, ERG20, ERG24, ERG25, ERG251, ERG28, ERG5, ERG6, ERG7, ERG9, ESC4, FAA4, FAB1, FAD2, FAS1, FAS2, FAV3, FCR1, FCR3, FCY21, FDH3, FEN12, FESUR1,
FGR13, FGR14, FGR15, FGR22, FGR23, FGR27, FGR29, FGR41, FGR44, FGR46, FGR50, FHL1, FLC3, FLO8, FLU1, FMO2, FRP3, FRS1, FUR4, FYV5, GAC2, GAL4, GAP1, GCD1, GCD11,
GCD7, GCN1, GCN3, GCN4, GDH3, GDT1, GFA1, GIR2, GIS2, GIT1, GLC7, GLE1, GLN4, GLO2, GLX3, GNA1, GPD1, GPI1, GPI13, GPI19, GPM1, GRE2, GRF10, GSP1, GTR1,
GUK1, GUS1, GWT1, GYP5, HAL9, HAM1, HAP2, HAP31, HAP42, HAS1, HBR3, HCR1, HDA1, HEM1, HEM15, HEM2, HEM3, HEM4, HEX3, HGH1, HGT6, HGT7, HGT8, HGT9, HHF1,
HHF22, HHO1, HHT2, HHT21, HIR1, HIS1, HIS3, HIS7, HMO1, HMS1, HNM1, HOG1, HOM2, HPT1, HRR25, HSK3, HSP104, HSP78, HSP90, HST6, HTA1, HTA3, HTB1, HTS1, HWP1,
HYM1, HYR3, HYR4, HYU1, IDH2, IDP1, IFA14, IFA4, IFF6, IFK2, IFR1, IHD1, ILV1, ILV3, IME2, IMH3, IMP4, INN1, INO2, INO4, INP51, INT1, IPK2, IPP1, IQG1,
IRO1, ISW2, ITS1, ITS2, JEM1, KAR2, KAR3, KAR4, KIC1, KIN2, KIN3, KIP1, KIP2, KIS1, KRE1, KRE30, KRS1, KTI11, KTR2, LAC1, LAS1, LAT1, LEM3, LEU5, LHS1,
LIG1, LIG4, LMO1, LPD1, LPT1, LRG1, LSC2, LSM6, LSP1, LTE1, LTV1, LYS22, LYS5, LYS9, MAK16, MAK21, MAK5, MCI4, MCM1, MCM2, MCM3, MCM6, MSC7, MDG1, MDH1-3,
MDJ2, MDL1, MDM10, MEC3, MED1, MED14, MED18, MED4, MED5, MED8, MES1, MET1, MET10, MET13, MET14, MEU1, MEX67, MFG1, MIS12, MIT1, MKK2, MLC1, MNN13, MNN14, MNN24,
MNN9, MNT1, MNT2, MP65, MPP10, C5_01700W_A, MRPL10, MRR1, MRS4, MSB2, MSF1, MSH3, MSI3, MSS51, MSU1, MTLALPHA1, MTR10, MTR2, MTW1, MUB1, MUQ1, MXR1, MYO1, NAG3, NAM7,
NAT2, NBN1, NCB2, NCE102, NCE103, NCE4, NCS2, NDE1, NDH51, NDT80, NGT1, NHP2, NMD3, NOC2, NOC4, NOG1, NOP1, NOP10, NOP13, NOP14, NOP4, NOP8, NOT3, NPL6, NSA1,
NSA2, NSP1, NUO1, NUP, NUP85, OAC1, OCA1, OLE2, OPI1, OPT5, ORF298, PAN1, PAN3, PAP1, PDE2, PDR17, PDR6, PDS5, PES1, PET9, PEX17, PEX2, PEX22, PEX6, PGA14,
PGA17, PGA18, PGA19, PGA26, PGA27, PGA28, PGA33, PGA38, PGA39, PGA45, PGA46, PGA52, PGA55, PGI1, PHHB, PHM7, PHO13, PHO23, PHO8, PHO86, PHO88, PIM1, PIN4, PLB3, PLB4.5,
PLC2, PMA1, PMI1, PMS1, PMT4, PNG2, POB3, POM152, POP3, POT1-2, PPE1, PPH3, PPR1, PPT1, PR26, PRB1, PRE1, PRE10, PRE2, PRE6, PRE9, PRM9, PRP22, PRP3, PRP39,
PRP5, PRP8, PRS1, PRS5, PRY1, PSO2, PST2, PTC2, PTC4, PTP1, PTR22, PUP2, PUP3, PUS4, PUS7, PWP2, PZF1, QCR8, QDR2, RAD1, RAD23, RAD32, RAD57, RAD7, RAD9,
RAP1, RAS1, RBE1, RBF1, RBP1, RBT1, RFC3, RCK2, RCL1, RCY1, RDH54, RDN18, RDN25, RDN5, RDN58, REG1, REV3, REX2, RFA1, RFA2, RFC1, RFC5, RFC52, RFX2, RHD2,
RHO2, RHO3, RIM11, RIM2, RIO2, RIT1, RIX7, RME1, RMS1, RMT2, RNA1, RNR1, RNR21, ROD1, ROM2, RPA12, RPA135, RPA190, RPA34, RPB11, RPB4, RPB8, RPC11, RPC19, RPC31,
RPC40, RPD31, RPF2, RPL11, RPL12, RPL15A, RPL17B, RPL19A, RPL21A, RPL28, RPL3, RPL35, RPL38, RPL39, RPL43A, RPL5, RPL7, RPL8B, RPL9B, RPN10, RPN5, RPN8, RPO21, RPO26, RPP0,
RPP1B, RPP2A, RPP2B, RPR1, RPS10, RPS12, RPS15, RPS18, RPS19A, RPS20, RPS24, RPS25B, RPS26A, RPS27, RPS28B, RPS3, RPS30, RPS42, RPS4A, RPS5, RPS7A, RPS8A, RPS9B, RPT2, RPT4,
RPT6, RRN11, RRN3, RRP15, RRP8, RRP9, RSP5, RSR1, RTA2, RTA3, RTA4, RTS1, RUB1, RXT3, SAC3, SAH1, SAM37, SAP30, SAP5, SAP98, SAS2, SBP1, SCH9, SCL1, SCP1,
SCR1, SCT2, SCW11, SDA1, SDS22, SEC14, SEC7, SEH1, SEN1, SER1, SER2, SES1, SET2, SFH5, SFL1, SGD1, SGO1, SGS1, SGT1, SGT2, SHE9, SHM1, SIK1, SIR2, SIS1,
SIT1, SIW14, SLA1, SLC1, KER1, SLN1, SLP2, SLR1, SMC1, SMC2, SMC3, SMD2, SMF12, SMF3, SMM1, SMP2, SMP3, SMX4, SNF2, SNF5, SNP3, SNR52, SNR6, SNU114, SNX4,
SOD4, SOD5, SOD6, SOF1, SOK1, SOL3, SPB1, SPB4, SPC98, SPE2, SPE3, SPF1, SPO7, SPO72, SPR1, SPR3, SPT23, SPT5, SPT7, SRB9, SRD1, SRP40, SRR1, SSA2, SSB1,
SSC1, SSD1, SSF1, SSN3, SSN6, SSO2, SSY1, STE11, STE4, STI1, STN1, STP4, STT3, SUI1, SUI3, SUL2, SUP35, SUR2, SUR7, SUV3, SWC4, SWR1, SYN8, TAF14, TAF4,
TAF60, TAR1, TAZ1, TBF1, TCC1, TEC1, TEF1, TEF2, TES1, TFP1, THG1, THI4, THR4, THS1, TIF11, TIF4631, TIF5, TIM17, TIM22, TIM23, TIM8, TIM9, TLG2, TMA19, TOM1,

Systematic name: C1_10380C_A
Product: serine/threonine protein kinase
